RHEA:11816: glucose-6-phosphate isomerase (part 1 of 3)

Enzyme classification: EC 5.3.1.9, glucose-6-phosphate isomerase
Equation: alpha-D-glucose 6-phosphate = beta-D-fructose 6-phosphate
Left side:
- alpha-D-glucose 6-phosphate [α-D-glucose 6-phosphate(2−)]: CHEBI:58225; formula C6H11O9P, charge -2; SMILES O=P([O-])([O-])OC[C@H]1O[C@H](O)[C@H](O)[C@@H](O)[C@@H]1O
Right side:
- beta-D-fructose 6-phosphate [β-D-fructofuranose 6-phosphate(2−)]: CHEBI:57634; formula C6H11O9P, charge -2; SMILES O=P([O-])([O-])OC[C@H]1O[C@](O)(CO)[C@@H](O)[C@@H]1O
Reaction SMILES (left to right): O=P([O-])([O-])OC[C@H]1O[C@H](O)[C@H](O)[C@@H](O)[C@@H]1O>>O=P([O-])([O-])OC[C@H]1O[C@](O)(CO)[C@@H](O)[C@@H]1O
Status: approved, chemically balanced.
Gene Ontology function: GO:0004347 glucose-6-phosphate isomerase activity
Cross-references: Reactome R-HSA-70471.6; Reactome R-HSA-70475.6; EcoCyc PGLUCISOM-RXN; MetaCyc PGLUCISOM-RXN; KEGG R00771

Enzymes curated in Swiss-Prot (640 proteins, 616 organisms):
- Aeropyrum pernix (strain ATCC 700893 / DSM 11879 / JCM 9820 / NBRC 100138 / K1): pgi/pmi, Bifunctional phosphoglucose/phosphomannose isomerase (Q9YE01; experimental; PMID:14551194)
- Homo sapiens (Human): GPI, Glucose-6-phosphate isomerase (P06744; physiological direction left-to-right and right-to-left; experimental; PMID:28803808)
- Mus musculus (Mouse): Gpi, Glucose-6-phosphate isomerase (P06745; physiological direction left-to-right and right-to-left; experimental; PMID:2344351, PMID:8417789)
- Mycobacterium tuberculosis (strain ATCC 25618 / H37Rv): pgi, Glucose-6-phosphate isomerase (P9WN69; experimental; PMID:16212940, PMID:17126561, PMID:20445242)
- Oryza sativa subsp. japonica (Rice): Os03g0776000, Glucose-6-phosphate isomerase, cytosolic A (P42862; experimental; PMID:8722567); Os06g0256500, Glucose-6-phosphate isomerase, cytosolic B (P42863; experimental; PMID:8722567)
- Pyrobaculum aerophilum (strain ATCC 51768 / DSM 7523 / JCM 9630 / CIP 104966 / NBRC 100827 / IM2): pgi/pmi, Bifunctional phosphoglucose/phosphomannose isomerase (Q8ZWV0; experimental; PMID:15290326)
- Pyrobaculum calidifontis (strain DSM 21063 / JCM 11548 / VA1): Pcal_0606, Bifunctional phosphoglucose/phosphomannose isomerase (A3MTR6; experimental; PMID:39208883)
- Rattus norvegicus (Rat): Gpi, Glucose-6-phosphate isomerase (Q6P6V0; physiological direction left-to-right and right-to-left; experimental; PMID:2709006)
- Saccharomyces cerevisiae (strain ATCC 204508 / S288c) (Baker's yeast): PGI1, Glucose-6-phosphate isomerase (P12709; physiological direction left-to-right and right-to-left; experimental; PMID:1730590, PMID:6572382)
- Thermococcus litoralis: pgiA, Glucose-6-phosphate isomerase (P84140; experimental; PMID:12560104)
- Thermoplasma acidophilum (strain ATCC 25905 / DSM 1728 / JCM 9062 / NBRC 15155 / AMRC-C165): Ta1419, Bifunctional phosphoglucose/phosphomannose isomerase (Q9HIC2; experimental; PMID:14551194)
- Thermotoga maritima (strain ATCC 43589 / DSM 3109 / JCM 10099 / NBRC 100826 / MSB8): pgi, Glucose-6-phosphate isomerase (Q9X1A5; experimental; PMID:33422670)
- Acaryochloris marina (strain MBIC 11017): pgi, Glucose-6-phosphate isomerase (B0CCT9; by sequence model)
- Acetivibrio thermocellus (strain ATCC 27405 / DSM 1237 / JCM 9322 / NBRC 103400 / NCIMB 10682 / NRRL B-4536 / VPI 7372) (Clostridium thermocellum): pgi, Glucose-6-phosphate isomerase (A3DBX9; by sequence model)
- Acholeplasma laidlawii (strain PG-8A): pgi, Glucose-6-phosphate isomerase (A9NHX0; by sequence model)
- Acinetobacter baumannii (strain AB0057): pgi, Glucose-6-phosphate isomerase (B7IBR9; by sequence model)
- Acinetobacter baumannii (strain AB307-0294): pgi, Glucose-6-phosphate isomerase (B7H2H4; by sequence model)
- Acinetobacter baumannii (strain ACICU): pgi, Glucose-6-phosphate isomerase (B2I056; by sequence model)
- Acinetobacter baumannii (strain ATCC 17978 / DSM 105126 / CIP 53.77 / LMG 1025 / NCDC KC755 / 5377): pgi, Glucose-6-phosphate isomerase (A3M0W5; by sequence model)
- Acinetobacter baumannii (strain AYE): pgi, Glucose-6-phosphate isomerase (B0V6J2; by sequence model)
- Acinetobacter baumannii (strain SDF): pgi, Glucose-6-phosphate isomerase (B0VMS2; by sequence model)
- Acinetobacter baylyi (strain ATCC 33305 / BD413 / ADP1): pgi, Glucose-6-phosphate isomerase (Q59088; by sequence model)
- Acinetobacter venetianus (strain ATCC 31012 / DSM 23050 / BCRC 14357 / CCUG 45561 / CIP 110063 / KCTC 2702 / LMG 19082 / RAG-1): pgi, Glucose-6-phosphate isomerase (Q9RMC1; by sequence model)
- Actinobacillus pleuropneumoniae serotype 3 (strain JL03): pgi, Glucose-6-phosphate isomerase (B0BQ77; by sequence model)
- Actinobacillus pleuropneumoniae serotype 5b (strain L20): pgi, Glucose-6-phosphate isomerase (A3N1E1; by sequence model)
- Actinobacillus pleuropneumoniae serotype 7 (strain AP76): pgi, Glucose-6-phosphate isomerase (B3GY24; by sequence model)
- Aeromonas hydrophila subsp. hydrophila (strain ATCC 7966 / DSM 30187 / BCRC 13018 / CCUG 14551 / JCM 1027 / KCTC 2358 / NCIMB 9240 / NCTC 8049): pgi, Glucose-6-phosphate isomerase (A0KEM2; by sequence model)
- Aeromonas salmonicida (strain A449): pgi, Glucose-6-phosphate isomerase (A4STE1; by sequence model)
- Agaricus bisporus (White button mushroom): gpi1, Glucose-6-phosphate isomerase (Q711G1; physiological direction left-to-right and right-to-left; by similarity)
- Agrobacterium fabrum (strain C58 / ATCC 33970) (Agrobacterium tumefaciens (strain C58)): pgi, Glucose-6-phosphate isomerase (Q8UI94; by sequence model)
- Albidiferax ferrireducens (strain ATCC BAA-621 / DSM 15236 / T118) (Rhodoferax ferrireducens): pgi, Glucose-6-phosphate isomerase (Q21ZD5; by sequence model)
- Alcanivorax borkumensis (strain ATCC 700651 / DSM 11573 / NCIMB 13689 / SK2): pgi, Glucose-6-phosphate isomerase (Q0VR14; by sequence model)
- Aliivibrio fischeri (strain ATCC 700601 / ES114) (Vibrio fischeri): pgi, Glucose-6-phosphate isomerase (Q5E847; by sequence model)
- Aliivibrio fischeri (strain MJ11) (Vibrio fischeri): pgi, Glucose-6-phosphate isomerase (B5FGI2; by sequence model)
- Aliivibrio salmonicida (strain LFI1238) (Vibrio salmonicida (strain LFI1238)): pgi, Glucose-6-phosphate isomerase (B6ELK8; by sequence model)
- Alkaliphilus metalliredigens (strain QYMF): pgi, Glucose-6-phosphate isomerase (A6TN07; by sequence model)
- Alteromonas mediterranea (strain DSM 17117 / CIP 110805 / LMG 28347 / Deep ecotype): pgi, Glucose-6-phosphate isomerase (B4RX41; by sequence model)
- Anaeromyxobacter dehalogenans (strain 2CP-C): pgi, Glucose-6-phosphate isomerase (Q2IE39; by sequence model)
- Anaeromyxobacter dehalogenans (strain ATCC BAA-258 / DSM 21875 / 2CP-1): pgi, Glucose-6-phosphate isomerase (B8JGW9; by sequence model)
- Anaeromyxobacter sp. (strain K): pgi, Glucose-6-phosphate isomerase (B4ULW4; by sequence model)
- Aquifex aeolicus (strain VF5): aq_750, Bifunctional phosphoglucose/phosphomannose isomerase (O66954; by similarity)
- Arabidopsis halleri subsp. gemmifera (Arabis gemmifera): PGIC, Glucose-6-phosphate isomerase, cytosolic (Q9FXM5)
- Arabidopsis lyrata subsp. petraea (Northern rock-cress) (Cardaminopsis petraea): PGIC, Glucose-6-phosphate isomerase, cytosolic (Q9FXM4)
- Arabidopsis thaliana (Mouse-ear cress): PGIC, Glucose-6-phosphate isomerase, cytosolic (P34795); PGI1, Glucose-6-phosphate isomerase 1, chloroplastic (Q8H103)
- Aromatoleum aromaticum (strain DSM 19018 / LMG 30748 / EbN1) (Azoarcus sp. (strain EbN1)): pgi, Glucose-6-phosphate isomerase (Q5P0T4; by sequence model)
- Aspergillus oryzae (strain ATCC 42149 / RIB 40) (Yellow koji mold): pgiA, Glucose-6-phosphate isomerase (Q9HGZ2; physiological direction left-to-right and right-to-left; by similarity)
- Aster yellows witches'-broom phytoplasma (strain AYWB): pgi, Glucose-6-phosphate isomerase (Q2NJ38; by sequence model)
- Bacillus anthracis: pgi, Glucose-6-phosphate isomerase (Q81K75; by sequence model)
- Bacillus cereus (strain AH187): pgi, Glucose-6-phosphate isomerase (B7HTY6; by sequence model)
- Bacillus cereus (strain AH820): pgi, Glucose-6-phosphate isomerase (B7JDF6; by sequence model)
- Bacillus cereus (strain ATCC 10987 / NRS 248): pgi, Glucose-6-phosphate isomerase (Q72YI4; by sequence model)
- Bacillus cereus (strain ATCC 14579 / DSM 31 / CCUG 7414 / JCM 2152 / NBRC 15305 / NCIMB 9373 / NCTC 2599 / NRRL B-3711): pgi, Glucose-6-phosphate isomerase (Q816G0; by sequence model)
- Bacillus cereus (strain B4264): pgi, Glucose-6-phosphate isomerase (B7HBD4; by sequence model)
- Bacillus cereus (strain G9842): pgi, Glucose-6-phosphate isomerase (B7IMR7; by sequence model)
- Bacillus cereus (strain ZK / E33L): pgi, Glucose-6-phosphate isomerase (Q632G4; by sequence model)
- Bacillus cytotoxicus (strain DSM 22905 / CIP 110041 / 391-98 / NVH 391-98): pgi, Glucose-6-phosphate isomerase (A7GUA6; by sequence model)
- Bacillus licheniformis (strain ATCC 14580 / DSM 13 / JCM 2505 / CCUG 7422 / NBRC 12200 / NCIMB 9375 / NCTC 10341 / NRRL NRS-1264 / Gibson 46): pgi, Glucose-6-phosphate isomerase (Q65FL6; by sequence model)
- Bacillus mycoides (strain KBAB4) (Bacillus weihenstephanensis): pgi, Glucose-6-phosphate isomerase (A9VMW5; by sequence model)
- Bacillus pumilus (strain SAFR-032): pgi, Glucose-6-phosphate isomerase (A8FGU0; by sequence model)
- Bacillus subtilis (strain 168): pgi, Glucose-6-phosphate isomerase (P80860; by sequence model)
- Bacillus thuringiensis (strain Al Hakam): pgi, Glucose-6-phosphate isomerase (A0RK94; by sequence model)
- Bacillus thuringiensis subsp. konkukian (strain 97-27): pgi, Glucose-6-phosphate isomerase (Q6HC08; by sequence model)
- Bacillus velezensis (strain DSM 23117 / BGSC 10A6 / LMG 26770 / FZB42) (Bacillus amyloliquefaciens subsp. plantarum): pgi, Glucose-6-phosphate isomerase (A7Z848; by sequence model)
- Bacteroides fragilis (strain ATCC 25285 / DSM 2151 / CCUG 4856 / JCM 11019 / LMG 10263 / NCTC 9343 / Onslow / VPI 2553 / EN-2): pgi, Glucose-6-phosphate isomerase (Q5L9E3; by sequence model)
- Bacteroides fragilis (strain YCH46): pgi, Glucose-6-phosphate isomerase (Q64PM7; by sequence model)
- Bacteroides thetaiotaomicron (strain ATCC 29148 / DSM 2079 / JCM 5827 / CCUG 10774 / NCTC 10582 / VPI-5482 / E50): pgi, Glucose-6-phosphate isomerase (Q8A5W2; by sequence model)
- Bartonella bacilliformis (strain ATCC 35685 / KC583 / Herrer 020/F12,63): pgi, Glucose-6-phosphate isomerase (A1URM5; by sequence model)
- Bartonella henselae (strain ATCC 49882 / DSM 28221 / CCUG 30454 / Houston 1) (Rochalimaea henselae): pgi, Glucose-6-phosphate isomerase (Q8L1Z9; by sequence model)
- Bartonella quintana (strain Toulouse) (Rochalimaea quintana): pgi, Glucose-6-phosphate isomerase (Q6G0T9; by sequence model)
- Baumannia cicadellinicola subsp. Homalodisca coagulata: pgi, Glucose-6-phosphate isomerase (Q1LU73; by sequence model)
- Beijerinckia indica subsp. indica (strain ATCC 9039 / DSM 1715 / NCIMB 8712): pgi, Glucose-6-phosphate isomerase (B2IJT2; by sequence model)
- Bifidobacterium longum (strain NCC 2705): pgi, Glucose-6-phosphate isomerase (Q8G7I6; by sequence model)
- Blochmanniella floridana: pgi, Glucose-6-phosphate isomerase (Q7VRI4; by sequence model)
- Blochmanniella pennsylvanica (strain BPEN): pgi, Glucose-6-phosphate isomerase (Q491V0; by sequence model)
- Bordetella avium (strain 197N): pgi, Glucose-6-phosphate isomerase (Q2KYE9; by sequence model)
- Bordetella bronchiseptica (strain ATCC BAA-588 / NCTC 13252 / RB50) (Alcaligenes bronchisepticus): pgi, Glucose-6-phosphate isomerase (Q7WP01; by sequence model)
- Bordetella parapertussis (strain 12822 / ATCC BAA-587 / NCTC 13253): pgi, Glucose-6-phosphate isomerase (Q7W197; by sequence model)
- Bordetella pertussis (strain Tohama I / ATCC BAA-589 / NCTC 13251): pgi, Glucose-6-phosphate isomerase (Q7VUF4; by sequence model)
- Bordetella petrii (strain ATCC BAA-461 / DSM 12804 / CCUG 43448 / CIP 107267 / Se-1111R): pgi, Glucose-6-phosphate isomerase (A9I734; by sequence model)
- Borrelia garinii subsp. bavariensis (strain ATCC BAA-2496 / DSM 23469 / PBi) (Borreliella bavariensis): pgi, Glucose-6-phosphate isomerase (Q660E3; by sequence model)
- Borreliella afzelii (strain PKo) (Borrelia afzelii): pgi, Glucose-6-phosphate isomerase (Q0SMC6; by sequence model)
- Borreliella burgdorferi (strain ATCC 35210 / DSM 4680 / CIP 102532 / B31) (Borrelia burgdorferi): pgi, Glucose-6-phosphate isomerase (O51672; by sequence model)
- Borreliella burgdorferi (strain ZS7) (Borrelia burgdorferi): pgi, Glucose-6-phosphate isomerase (B7J0H6; by sequence model)
- Bos taurus (Bovine): GPI, Glucose-6-phosphate isomerase (Q3ZBD7; physiological direction left-to-right and right-to-left; by similarity)
- Brucella abortus (strain 2308): pgi, Glucose-6-phosphate isomerase (Q2YPF3; by sequence model)
- Brucella abortus (strain S19): pgi, Glucose-6-phosphate isomerase (B2S928; by sequence model)
- Brucella abortus biovar 1 (strain 9-941): pgi, Glucose-6-phosphate isomerase (Q57F73; by sequence model)
- Brucella anthropi (strain ATCC 49188 / DSM 6882 / CCUG 24695 / JCM 21032 / LMG 3331 / NBRC 15819 / NCTC 12168 / Alc 37) (Ochrobactrum anthropi): pgi, Glucose-6-phosphate isomerase (A6WVU6; by sequence model)
- Brucella canis (strain ATCC 23365 / NCTC 10854 / RM-666): pgi, Glucose-6-phosphate isomerase (A9M7X1; by sequence model)
- Brucella melitensis biotype 1 (strain ATCC 23456 / CCUG 17765 / NCTC 10094 / 16M): pgi, Glucose-6-phosphate isomerase (Q8YF86; by sequence model)
- Brucella melitensis biotype 2 (strain ATCC 23457): pgi, Glucose-6-phosphate isomerase (C0RH03; by sequence model)
- Brucella ovis (strain ATCC 25840 / 63/290 / NCTC 10512): pgi, Glucose-6-phosphate isomerase (A5VNM7; by sequence model)
- Brucella suis (strain ATCC 23445 / NCTC 10510): pgi, Glucose-6-phosphate isomerase (B0CJR3; by sequence model)
- Brucella suis biovar 1 (strain 1330): pgi, Glucose-6-phosphate isomerase (Q8G2N3; by sequence model)
- Buchnera aphidicola subsp. Acyrthosiphon pisum (strain 5A): pgi, Glucose-6-phosphate isomerase (B8D8D7; by sequence model)
- Buchnera aphidicola subsp. Acyrthosiphon pisum (strain APS) (Acyrthosiphon pisum symbiotic bacterium): pgi, Glucose-6-phosphate isomerase (P57636; by sequence model)
- Buchnera aphidicola subsp. Acyrthosiphon pisum (strain Tuc7): pgi, Glucose-6-phosphate isomerase (B8D894; by sequence model)
- Buchnera aphidicola subsp. Baizongia pistaciae (strain Bp): pgi, Glucose-6-phosphate isomerase (Q89A35; by sequence model)
- Buchnera aphidicola subsp. Cinara cedri (strain Cc): pgi, Glucose-6-phosphate isomerase (Q056X6; by sequence model)
- Buchnera aphidicola subsp. Schizaphis graminum (strain Sg): pgi, Glucose-6-phosphate isomerase (Q8K910; by sequence model)
- Burkholderia ambifaria (strain MC40-6): pgi, Glucose-6-phosphate isomerase (B1YRY9; by sequence model)
- Burkholderia cenocepacia (strain ATCC BAA-245 / DSM 16553 / LMG 16656 / NCTC 13227 / J2315 / CF5610) (Burkholderia cepacia (strain J2315)): pgi, Glucose-6-phosphate isomerase (B4EBL7; by sequence model)
- Burkholderia lata (strain ATCC 17760 / DSM 23089 / LMG 22485 / NCIMB 9086 / R18194 / 383): pgi, Glucose-6-phosphate isomerase (Q39FF4; by sequence model)
- Burkholderia mallei (strain ATCC 23344): pgi, Glucose-6-phosphate isomerase (Q62JL8; by sequence model)
- Burkholderia mallei (strain NCTC 10229): pgi, Glucose-6-phosphate isomerase (A2SBH6; by sequence model)
- Burkholderia mallei (strain NCTC 10247): pgi, Glucose-6-phosphate isomerase (A3MKI3; by sequence model)
- Burkholderia mallei (strain SAVP1): pgi, Glucose-6-phosphate isomerase (A1V4V8; by sequence model)
- Burkholderia multivorans (strain ATCC 17616 / 249): pgi, Glucose-6-phosphate isomerase (A9AJR8; by sequence model)
- Burkholderia orbicola (strain AU 1054): pgi, Glucose-6-phosphate isomerase (Q1BH79; by sequence model)
- Burkholderia orbicola (strain MC0-3): pgi, Glucose-6-phosphate isomerase (B1JTU4; by sequence model)
- Burkholderia pseudomallei (strain 1106a): pgi, Glucose-6-phosphate isomerase (A3NW90; by sequence model)
- Burkholderia pseudomallei (strain 1710b): pgi, Glucose-6-phosphate isomerase (Q3JRE2; by sequence model)
- Burkholderia pseudomallei (strain 668): pgi, Glucose-6-phosphate isomerase (A3NAH2; by sequence model)
- Burkholderia pseudomallei (strain K96243): pgi, Glucose-6-phosphate isomerase (Q63V31; by sequence model)
- Burkholderia thailandensis (strain ATCC 700388 / DSM 13276 / CCUG 48851 / CIP 106301 / E264): pgi, Glucose-6-phosphate isomerase (Q2SWP6; by sequence model)
- Calanus finmarchicus (Calanus tonsus): PGI, Glucose-6-phosphate isomerase (P46479; by sequence model)
- Caldanaerobacter subterraneus subsp. tengcongensis (strain DSM 15242 / JCM 11007 / NBRC 100824 / MB4) (Thermoanaerobacter tengcongensis): pgi, Glucose-6-phosphate isomerase (Q8R924; by sequence model)
- Caldicellulosiruptor bescii (strain ATCC BAA-1888 / DSM 6725 / KCTC 15123 / Z-1320) (Anaerocellum thermophilum): Athe_0619, Bifunctional phosphoglucose/phosphomannose isomerase (Q44407; by similarity)
- Campylobacter jejuni subsp. doylei (strain ATCC BAA-1458 / RM4099 / 269.97): pgi, Glucose-6-phosphate isomerase (A7H491; by sequence model)
- Campylobacter jejuni subsp. jejuni serotype O:2 (strain ATCC 700819 / NCTC 11168): pgi, Glucose-6-phosphate isomerase (Q9PMD4; by sequence model)
- Candida albicans (strain SC5314 / ATCC MYA-2876) (Yeast): PGI1, Glucose-6-phosphate isomerase (P83780; physiological direction left-to-right and right-to-left; by similarity)
- Candida glabrata (strain ATCC 2001 / BCRC 20586 / JCM 3761 / NBRC 0622 / NRRL Y-65 / CBS 138) (Yeast) (Nakaseomyces glabratus): PGI1, Glucose-6-phosphate isomerase (Q6FRW1; physiological direction left-to-right and right-to-left; by similarity)
- Carboxydothermus hydrogenoformans (strain ATCC BAA-161 / DSM 6008 / Z-2901): pgi, Glucose-6-phosphate isomerase (Q3AFH3; by sequence model)
- Caulobacter sp. (strain K31): pgi, Glucose-6-phosphate isomerase (B0T2Y6; by sequence model)
- Caulobacter vibrioides (strain ATCC 19089 / CIP 103742 / CB 15) (Caulobacter crescentus): pgi, Glucose-6-phosphate isomerase (Q9ABK5; by sequence model)
- Caulobacter vibrioides (strain NA1000 / CB15N) (Caulobacter crescentus): pgi, Glucose-6-phosphate isomerase (B8GY92; by sequence model)
- Cereibacter sphaeroides (strain ATCC 17023 / DSM 158 / JCM 6121 / CCUG 31486 / LMG 2827 / NBRC 12203 / NCIMB 8253 / ATH 2.4.1.) (Rhodobacter sphaeroides): pgi, Glucose-6-phosphate isomerase (Q3J2U4; by sequence model)
- Cereibacter sphaeroides (strain ATCC 17025 / ATH 2.4.3) (Rhodobacter sphaeroides): pgi, Glucose-6-phosphate isomerase (A4WTF5; by sequence model)
- Cereibacter sphaeroides (strain ATCC 17029 / ATH 2.4.9) (Rhodobacter sphaeroides): pgi, Glucose-6-phosphate isomerase (A3PJI8; by sequence model)
- Cereibacter sphaeroides (strain KD131 / KCTC 12085) (Rhodobacter sphaeroides): pgi, Glucose-6-phosphate isomerase (B9KRX7; by sequence model)
- Chelativorans sp. (strain BNC1): pgi, Glucose-6-phosphate isomerase (Q11MA0; by sequence model)
- Chlamydia abortus (strain DSM 27085 / S26/3) (Chlamydophila abortus): pgi, Glucose-6-phosphate isomerase (Q5L5E1; by sequence model)
- Chlamydia caviae (strain ATCC VR-813 / DSM 19441 / 03DC25 / GPIC) (Chlamydophila caviae): pgi, Glucose-6-phosphate isomerase (Q822E7; by sequence model)
- Chlamydia felis (strain Fe/C-56) (Chlamydophila felis): pgi, Glucose-6-phosphate isomerase (Q255I6; by sequence model)
- Chlamydia muridarum (strain MoPn / Nigg): pgi, Glucose-6-phosphate isomerase (Q9PK16; by sequence model)
- Chlamydia pneumoniae (Chlamydophila pneumoniae): pgi, Glucose-6-phosphate isomerase (Q9Z6N4; by sequence model)
- Chlamydia trachomatis serovar A (strain ATCC VR-571B / DSM 19440 / HAR-13): pgi, Glucose-6-phosphate isomerase (Q3KLX6; by sequence model)
- Chlamydia trachomatis serovar D (strain ATCC VR-885 / DSM 19411 / UW-3/Cx): pgi, Glucose-6-phosphate isomerase (P0CD72; by sequence model)
- Chlamydia trachomatis serovar L2 (strain ATCC VR-902B / DSM 19102 / 434/Bu): pgi, Glucose-6-phosphate isomerase (B0B7U7; by sequence model)
- Chlamydia trachomatis serovar L2b (strain UCH-1/proctitis): pgi, Glucose-6-phosphate isomerase (B0BC12; by sequence model)
- Chlorobaculum tepidum (strain ATCC 49652 / DSM 12025 / NBRC 103806 / TLS) (Chlorobium tepidum): pgi, Glucose-6-phosphate isomerase (Q8KDQ7; by sequence model)
- Chlorobium chlorochromatii (strain CaD3): pgi, Glucose-6-phosphate isomerase (Q3ASZ0; by sequence model)
- Chlorobium luteolum (strain DSM 273 / BCRC 81028 / 2530) (Pelodictyon luteolum): pgi, Glucose-6-phosphate isomerase (Q3B3Q8; by sequence model)
- Chlorobium phaeobacteroides (strain DSM 266 / SMG 266 / 2430): pgi, Glucose-6-phosphate isomerase (A1BFF9; by sequence model)
- Christiangramia forsetii (strain DSM 17595 / CGMCC 1.15422 / KT0803) (Gramella forsetii): pgi, Glucose-6-phosphate isomerase (A0M665; by sequence model)
- Chromobacterium violaceum (strain ATCC 12472 / DSM 30191 / JCM 1249 / CCUG 213 / NBRC 12614 / NCIMB 9131 / NCTC 9757 / MK): pgi2, Glucose-6-phosphate isomerase 2 (Q7NVH4; by sequence model); pgi1, Glucose-6-phosphate isomerase 1 (Q7P1R4; by sequence model)
- Chromohalobacter israelensis (strain ATCC BAA-138 / DSM 3043 / CIP 106854 / NCIMB 13768 / 1H11) (Chromohalobacter salexigens): pgi2, Glucose-6-phosphate isomerase 2 (Q1QUG5; by sequence model); pgi1, Glucose-6-phosphate isomerase 1 (Q1QZ19; by sequence model)
- Citrifermentans bemidjiense (strain ATCC BAA-1014 / DSM 16622 / JCM 12645 / Bem) (Geobacter bemidjiensis): pgi, Glucose-6-phosphate isomerase (B5EBB8; by sequence model)
- Citrobacter koseri (strain ATCC BAA-895 / CDC 4225-83 / SGSC4696): pgi, Glucose-6-phosphate isomerase (A8ANA6; by sequence model)
- Clarkia arcuata (Glandular clarkia) (Oenothera arcuata): PGIC1, Glucose-6-phosphate isomerase, cytosolic 1 (P54234)
- Clarkia concinna (Red ribbons) (Eucharidium concinnum): PGIC1, Glucose-6-phosphate isomerase, cytosolic 1 (P54235); PGIC2, Glucose-6-phosphate isomerase, cytosolic 2 (P54241)
- Clarkia franciscana: PGIC1, Glucose-6-phosphate isomerase, cytosolic 1 (P54236)
- Clarkia lewisii (Farewell-to-spring) (Clarkia bottae): PGIC2-A, Glucose-6-phosphate isomerase, cytosolic 2A (P29333); PGIC1-A, Glucose-6-phosphate isomerase, cytosolic 1A (P34796); PGIC2-B, Glucose-6-phosphate isomerase, cytosolic 2B (P34797; by sequence model)
- Clarkia mildrediae: PGIC1, Glucose-6-phosphate isomerase, cytosolic 1 (P54237)
- Clarkia rostrata: PGIC1, Glucose-6-phosphate isomerase, cytosolic 1 (P54238)
- Clarkia williamsonii: PGIC1, Glucose-6-phosphate isomerase, cytosolic 1 (P54239)
- Clarkia xantiana (Gunsight clarkia): PGIC1, Glucose-6-phosphate isomerase, cytosolic 1 (P54240); PGIC2, Glucose-6-phosphate isomerase, cytosolic 2 (P54242)
- Clostridioides difficile (strain 630) (Peptoclostridium difficile): pgi, Glucose-6-phosphate isomerase (Q180C9; by sequence model)
- Clostridium acetobutylicum (strain ATCC 824 / DSM 792 / JCM 1419 / IAM 19013 / LMG 5710 / NBRC 13948 / NRRL B-527 / VKM B-1787 / 2291 / W): pgi, Glucose-6-phosphate isomerase (Q97FP8; by sequence model)
- Clostridium beijerinckii (strain ATCC 51743 / NCIMB 8052) (Clostridium acetobutylicum): pgi, Glucose-6-phosphate isomerase (A6LQ99; by sequence model)
- Clostridium botulinum (strain ATCC 19397 / Type A): pgi, Glucose-6-phosphate isomerase (A7FYM5; by sequence model)
- Clostridium botulinum (strain Alaska E43 / Type E3): pgi, Glucose-6-phosphate isomerase (B2UZ17; by sequence model)
- Clostridium botulinum (strain Eklund 17B / Type B): pgi, Glucose-6-phosphate isomerase (B2TIZ1; by sequence model)
- Clostridium botulinum (strain Hall / ATCC 3502 / NCTC 13319 / Type A): pgi, Glucose-6-phosphate isomerase (A5I705; by sequence model)
- Clostridium botulinum (strain Langeland / NCTC 10281 / Type F): pgi, Glucose-6-phosphate isomerase (A7GIL4; by sequence model)
- Clostridium botulinum (strain Loch Maree / Type A3): pgi, Glucose-6-phosphate isomerase (B1L1I1; by sequence model)
- Clostridium botulinum (strain Okra / Type B1): pgi, Glucose-6-phosphate isomerase (B1ING9; by sequence model)
- Clostridium novyi (strain NT): pgi, Glucose-6-phosphate isomerase (A0Q2R0; by sequence model)
- Clostridium perfringens (strain 13 / Type A): pgi, Glucose-6-phosphate isomerase (Q8XI54; by sequence model)
- Clostridium perfringens (strain ATCC 13124 / DSM 756 / JCM 1290 / NCIMB 6125 / NCTC 8237 / Type A): pgi, Glucose-6-phosphate isomerase (Q0TN51; by sequence model)
- Clostridium perfringens (strain SM101 / Type A): pgi, Glucose-6-phosphate isomerase (Q0SQS9; by sequence model)
- Clostridium tetani (strain Massachusetts / E88): pgi, Glucose-6-phosphate isomerase (Q891H2; by sequence model)
- Colwellia psychrerythraea (strain 34H / ATCC BAA-681) (Vibrio psychroerythus): pgi2, Glucose-6-phosphate isomerase 2 (Q483D3; by sequence model); pgi1, Glucose-6-phosphate isomerase 1 (Q487J6; by sequence model)
- Corynebacterium diphtheriae (strain ATCC 700971 / NCTC 13129 / Biotype gravis): pgi, Glucose-6-phosphate isomerase (Q6NIE5; by sequence model)
- Corynebacterium efficiens (strain DSM 44549 / YS-314 / AJ 12310 / JCM 11189 / NBRC 100395): pgi, Glucose-6-phosphate isomerase (Q8FR39; by sequence model)
- Corynebacterium glutamicum (strain ATCC 13032 / DSM 20300 / JCM 1318 / BCRC 11384 / CCUG 27702 / LMG 3730 / NBRC 12168 / NCIMB 10025 / NRRL B-2784 / 534): pgi, Glucose-6-phosphate isomerase (Q8NS31; by sequence model)
- Corynebacterium glutamicum (strain R): pgi, Glucose-6-phosphate isomerase (A4QCJ4; by sequence model)
- Corynebacterium jeikeium (strain K411): pgi, Glucose-6-phosphate isomerase (Q4JX51; by sequence model)
- Corynebacterium kroppenstedtii (strain DSM 44385 / JCM 11950 / CIP 105744 / CCUG 35717): pgi, Glucose-6-phosphate isomerase (C4LHE0; by sequence model)
- Coxiella burnetii (strain CbuG_Q212) (Coxiella burnetii (strain Q212)): pgi, Glucose-6-phosphate isomerase (B6J0K9; by sequence model)
- Coxiella burnetii (strain CbuK_Q154) (Coxiella burnetii (strain Q154)): pgi, Glucose-6-phosphate isomerase (B6J6S3; by sequence model)
- Coxiella burnetii (strain Dugway 5J108-111): pgi, Glucose-6-phosphate isomerase (A9KFK2; by sequence model)
- Coxiella burnetii (strain RSA 331 / Henzerling II): pgi, Glucose-6-phosphate isomerase (A9ND66; by sequence model)
- Coxiella burnetii (strain RSA 493 / Nine Mile phase I): pgi, Glucose-6-phosphate isomerase (Q83D91; by sequence model)
- Cricetulus griseus (Chinese hamster) (Cricetulus barabensis griseus): GPI, Glucose-6-phosphate isomerase (P50309; physiological direction left-to-right and right-to-left; by similarity)
- Cronobacter sakazakii (strain ATCC BAA-894) (Enterobacter sakazakii): pgi, Glucose-6-phosphate isomerase (A7MPC2; by sequence model)
- Cupriavidus metallidurans (strain ATCC 43123 / DSM 2839 / NBRC 102507 / CH34) (Ralstonia metallidurans): pgi, Glucose-6-phosphate isomerase (Q1LM68; by sequence model)
- Cupriavidus pinatubonensis (strain JMP 134 / LMG 1197) (Cupriavidus necator (strain JMP 134)): pgi2, Glucose-6-phosphate isomerase 2 (Q471B8; by sequence model); pgi1, Glucose-6-phosphate isomerase 1 (Q472C7; by sequence model)
- Cupriavidus taiwanensis (strain DSM 17343 / BCRC 17206 / CCUG 44338 / CIP 107171 / LMG 19424 / R1) (Ralstonia taiwanensis (strain LMG 19424)): pgi, Glucose-6-phosphate isomerase (B3R508; by sequence model)
- Cutibacterium acnes (strain DSM 16379 / KPA171202) (Propionibacterium acnes): pgi, Glucose-6-phosphate isomerase (Q6A5X5; by sequence model)
- Cyanothece sp. (strain PCC 7425 / ATCC 29141): pgi, Glucose-6-phosphate isomerase (B8HVV6; by sequence model)
- Dechloromonas aromatica (strain RCB): pgi, Glucose-6-phosphate isomerase (Q47IJ3; by sequence model)
- Deinococcus deserti (strain DSM 17065 / CIP 109153 / LMG 22923 / VCD115): pgi, Glucose-6-phosphate isomerase (C1CWW2; by sequence model)
- Deinococcus geothermalis (strain DSM 11300 / CIP 105573 / AG-3a): pgi, Glucose-6-phosphate isomerase (Q1IYT4; by sequence model)
- Deinococcus radiodurans (strain ATCC 13939 / DSM 20539 / JCM 16871 / CCUG 27074 / LMG 4051 / NBRC 15346 / NCIMB 9279 / VKM B-1422 / R1): pgi, Glucose-6-phosphate isomerase (Q9RTL8; by sequence model)
- Desulfatibacillum aliphaticivorans: pgi, Glucose-6-phosphate isomerase (B8FK51; by sequence model)
